MNXR198373: S-adenosyl-L-methionine hydrolase (adenosine-forming)

Reaction: adenosine (MNXM1105760) + H(+) (MNXM1) + L-methionine (MNXM738804) = (R)-S-adenosyl-L-methionine (MNXM13751) + H2O (WATER)
Mass and charge balanced.
Compounds:
- adenosine (MNXM1105760; chebi:16335), C10H13N5O4, charge 0, SMILES NC1=NC=NC2=C1N=CN2[C@@H]1O[C@H](CO)[C@@H](O)[C@H]1O
- H(+) (MNXM1; mnx:PROTON), H, charge 1, SMILES [H+]
- L-methionine (MNXM738804; chebi:57844), C5H11NO2S, charge 0, SMILES CSCC[C@H]([NH3+])C(=O)[O-]
- (R)-S-adenosyl-L-methionine (MNXM13751; chebi:142093), C15H23N6O5S, charge 1, SMILES C[S@+](CC[C@H]([NH3+])C(=O)[O-])C[C@H]1O[C@@H](N2C=NC3=C2N=CN=C3N)[C@H](O)[C@@H]1O
- H2O (WATER; mnx:WATER), H2O, charge 0, SMILES [H]O[H]
EC numbers: 3.13.2.3 ((R)-S-adenosyl-L-methionine hydrolase (adenosine-forming))

The same reaction in each source database:
- KEGG R12098 (S-adenosyl-L-methionine hydrolase (adenosine-forming)): (R)-S-Adenosyl-L-methionine + H2O <=> Adenosine + L-Methionine
- MetaCyc RXN-19155: (R)-S-adenosyl-L-methionine + H2O => adenosine + L-methionine + H+
- Rhea 67240: (R)-S-adenosyl-L-methionine + H2O = adenosine + L-methionine + H(+)
